Target: VPS35
Organism: Homo sapiens
Identifier: Q96QK1
Protein name: Vacuolar protein sorting-associated protein 35

Regulation collected from pathway and interaction resources:
- PTCHD1 (Patched domain-containing protein 1) activates VPS35 [SIGNOR; PMID 29118110]
- E2F4 (Transcription factor E2F4) regulates transcription of VPS35 [HTRIdb; PMID 17531812]
- Binding partners, no direction known: MTNR1B [HINT, HPRD, SPIKE; PMID 17215244, 26514267, 17145710]; SNX1 [HPRD, SPIKE; PMID 11102511, 16189514]; SNX27 [BioGRID, HINT; PMID 27649450, 24980502, 35271311]; SNX3 [HINT, Lit-BM-17; PMID 22673115, 24344282, 27889239, 33961781, 35271311]; TBC1D5 [HINT, IntAct; PMID 20923837, 24980502, 33961781, 35271311, 37172566]; VPS26A [DIP, HINT, HuRI, IntAct, Lit-BM-17; PMID 16732284, 17891154, 24747528, 11102511, 24152121, 24344282, 24980502, 26496610, 27889239, 33762348, 33961781, 35271311, 37172566, 15078903, 32296183, 26186194]; VPS26B [HINT, HPRD, HuRI, IntAct; PMID 16190980, 24980502, 26496610, 33961781, 35271311, 32296183]; VPS29 [DIP, HINT, HPRD, HuRI, IntAct; PMID 17891154, 24747528, 11102511, 24152121, 24344282, 24980502, 25502805, 29229824, 33762348, 33961781, 35271311, 37172566, 38487369, 38607248, 25416956, 31515488, 32296183]; WASHC2C [HINT, IntAct, Lit-BM-17; PMID 20923837, 24980502, 35271311]

Intercellular roles and location: intracellular